Reaction: ubiquinone-6 (MNXM1371361) + a reduced two electron carrier (MNXM36) = ubiquinol-6 (MNXM5319) + Acceptor (MNXM8975)
Not balanced or not checked.
Compounds:
- ubiquinone-6 (MNXM1371361; chebi:52971), C39H58O4, charge 0, SMILES COC1=C(OC)C(=O)C(C/C=C(\C)CC/C=C(\C)CC/C=C(\C)CC/C=C(\C)CC/C=C(\C)CCC=C(C)C)=C(C)C1=O
- a reduced two electron carrier (MNXM36; metacycM:Donor-H2), H4*, charge 0, SMILES [H][*]([H])([H])[H]
- ubiquinol-6 (MNXM5319; chebi:52970), C39H60O4, charge 0, SMILES COC1=C(O)C(C)=C(C/C=C(\C)CC/C=C(\C)CC/C=C(\C)CC/C=C(\C)CC/C=C(\C)CCC=C(C)C)C(O)=C1OC
- Acceptor (MNXM8975; keggC:C00028)

The same reaction in each source database:
- MetaCyc: ubiquinol-6 + an oxidized electron carrier = ubiquinone-6 + a reduced two electron carrier
- ModelSEED: Ubiquinol-6 + Acceptor = Ubiquinone-6 + Donor-H2

Names: RXN3O-117.c

Source identifiers: MetaCyc RXN3O-117, ModelSEED rxn26733
MetaNetX MNXR123634
